Lipid metabolism during liver repair and regeneration
Molecular mechanisms in liver repair and regeneration: from physiology to therapeutics. Xiao Ma, et al. Signal Transduct Target Ther. 2025;10(NA). PMC11806117, F6

Lipid metabolism during liver repair and regeneration. Alterations in lipid metabolism during liver repair and regeneration. The arrows indicate upregulation or activation, and the T-arrows indicate downregulation or inhibition. TRAS transient regeneration-associated steatosis, TMA trimethylamine, TMAO trimethylamine N-oxide, FMO3 flavin-containing monooxygenase 3, BA bile acid, SCFA short-chain fatty acid, FGF fibroblast growth factor, FGFR4 fibroblast growth factor receptor 4, GLUT4 glucose transporter type 4, G6PD glucose-6-phosphate dehydrogenase, NADPH nicotinamide adenine dinucleotide phosphate, PPP pentose phosphate pathway, NCOR1 nuclear receptor corepressor 1, AMPK AMP-activated protein kinase, FASN fatty acid synthase, ACC acetyl-CoA carboxylase, SCD1 stearoyl-CoA desaturase 1, CPT1α carnitine palmitoyltransferase 1α, TEAD TEA domain family member, ZNRF3 Zinc and Ring Finger 3, RNF43 Ring Finger Protein 43, EGF epidermal growth factor, EGFR epidermal growth factor receptor, IL-6 interleukin-6, IL-6R, IL-6 receptor, VEGF vascular endothelial growth factor, MET mesenchymal-epithelial transition factor, HGF hepatocyte growth factor, SREBF1 sterol regulatory element-binding transcription factor 1, SPT serine palmitoyltransferase, ERRγ estrogen-related receptor γ, LOX lipoxygenase, COX cyclooxygenase, NRF2nuclear factor erythroid 2-related factor 2, ROS reactive oxygen species, LXRα liver X receptor α, TRIB1 tribbles homolog 1, MAGL monoacylglycerol lipase, PARK7 parkinsonism‐associated deglycase 7, PTEN phosphatase and tensin homolog, MIER1 mesoderm induction early response 1, EIF2S eukaryotic translation initiation factor 2 subunit, EET epoxyeicosatrienoic acid, TXA2 thromboxane A2, LTB4 leukotriene B4, PG prostaglandin, PGE2 prostaglandin E2, TRG5 G protein-coupled bile acid receptor 5, CYP cytochrome P450, NO nitric oxide, S1P sphingosine 1-phosphate, CYP7A1 cholesterol 7 alpha-hydroxylase, FXR farnesoid X receptor, HMGCR HMG-CoA reductase, INSIG2 insulin induced gene 2, SHP small heterodimer partner, GSK glycogen synthase kinase, GS glycogen synthase, FOXM1 forkhead box protein M1, PGC‐1α peroxisome proliferator‐activated receptor‐γ coactivator‐1α, PEPCK phosphoenolpyruvate carboxykinase, TLR Toll-like receptor, ABCA1 ATP-binding cassette transporter-A1, PPARα peroxisome proliferator-activated receptor α. The figure was generated with BioRender (https://biorender.com)

Possible Homo sapiens genes, matched automatically to the figure's text: EGF, NCOR1, G6PD, EGFR, HGF, FGFR4, FOXM1, FASN, LOX, CCND1, RNF43, ZNRF3, HMGCR, TRIB1, CYP7A1, INSIG2, CTNNB1, PARK7, EIF2S1, MIER1, PTEN, CPT1A, PPARA, ABCA1, MYD88, MT-CO2
